RHEA:58240: S-(ADP-D-ribosyl)-L-cysteinyl-[protein] + H2O = ADP-D-ribose + L-cysteinyl-[protein]

Left side:
- S-(ADP-D-ribosyl)-L-cysteinyl-[protein]: GENERIC:14624; reactive part S-(ADP-D-ribosyl)-L-cysteine residue (CHEBI:140607)
- H2O [water]: CHEBI:15377; formula H2O, charge 0; SMILES O
Right side:
- ADP-D-ribose [ADP-D-ribose(2−)]: CHEBI:57967; formula C15H21N5O14P2, charge -2; SMILES Nc1ncnc2c1ncn2[C@@H]1O[C@H](COP(=O)([O-])OP(=O)([O-])OC[C@H]2OC(O)[C@H](O)[C@@H]2O)[C@@H](O)[C@H]1O
- L-cysteinyl-[protein]: GENERIC:10131; reactive part L-cysteine residue (CHEBI:29950)
Reaction SMILES (left to right): *N[C@@H](CSC1O[C@H](COP(=O)([O-])OP(=O)([O-])OC[C@H]2O[C@@H](N3C=NC4=C3N=CN=C4N)[C@H](O)[C@@H]2O)[C@@H](O)[C@H]1O)C(*)=O.[H]O[H]>>NC1=C2/N=C\N([C@@H]3O[C@H](COP(=O)([O-])OP(=O)([O-])OC[C@H]4OC(O)[C@H](O)[C@@H]4O)[C@@H](O)[C@H]3O)C2=NC=N1.*N[C@@H](CS)C(*)=O
Status: approved, chemically balanced.

Enzymes curated in Swiss-Prot (1 proteins, 1 organisms):
- Streptococcus pyogenes serotype M5 (strain Manfredo): SpyM50868, Protein-ADP-ribose hydrolase (P0DN70; experimental; PMID:33769608)

Literature: PMID:16023112
